Rnf6 (MGI:MGI:1921382)
Organism: Mus musculus
Type: Gene Ontology causal activity model

Annotated activities:
- Rnf6 has DNA binding [direct assay: PMID 11971979]
- Rnf6 acts causally upstream of or within negative regulation of axon extension [mutant phenotype: PMID 16204183]
- Rnf6 acts causally upstream of or within ubiquitin-dependent protein catabolic process [direct assay: PMID 16204183]
- Rnf6 acts causally upstream of or within positive regulation of DNA-templated transcription [direct assay: PMID 11971979]
- Rnf6 has protein binding; input Limk1 [physical interaction: PMID 16204183]
- Rnf6 has ubiquitin protein ligase activity; input Limk1 [direct assay: PMID 16204183]
Other statements:
- CNS neuron (sensu Vertebrata)
- Rnf6 (located in PML body) [direct assay: PMID 11971979]
- Rnf6 (located in axon (part of hippocampus; part of CNS neuron (sensu Vertebrata))) [direct assay: PMID 16204183]
- Rnf6 (located in axon (part of neuron; part of dorsal root ganglion)) [direct assay: PMID 16204183]
- Rnf6 (located in cytoplasm (part of neuron; part of spinal cord floor plate)) [direct assay: PMID 16204183]